MNXR198602: reaction in the MetaNetX namespace

Reaction: (S)-S-adenosyl-L-methionine (MNXM1363766) [side 1] = (S)-S-adenosyl-L-methionine (MNXM1363766) [side 2]
Mass and charge balanced. Transport between compartments.
Compounds:
- (S)-S-adenosyl-L-methionine (MNXM1363766; chebi:142094), C15H23N6O5S, charge 1, SMILES C[S@@+](CC[C@H]([NH3+])C(=O)[O-])C[C@H]1O[C@@H](N2C=NC3=C2N=CN=C3N)[C@H](O)[C@@H]1O

The same reaction in each source database:
- SABIO-RK 13614: S-Adenosyl-L-methionine [inside] <=> S-Adenosyl-L-methionine [outside]
